MNXR203689: reaction in the MetaNetX namespace

Reaction: a 3-demethylubiquinol (MNXM1088778) + NADP(+) (MNXM5) = a 3-demethylubiquinone (MNXM1560895) + NADPH (MNXM738702)
Not balanced or not checked.
Compounds:
- a 3-demethylubiquinol (MNXM1088778; rheaP:10914)
- NADP(+) (MNXM5; chebi:58349), C21H25N7O17P3, charge -3, SMILES NC(=O)C1=CC=C[N+]([C@@H]2O[C@H](COP(=O)([O-])OP(=O)([O-])OC[C@H]3O[C@@H](N4C=NC5=C4N=CN=C5N)[C@H](OP(=O)([O-])[O-])[C@@H]3O)[C@@H](O)[C@H]2O)=C1
- a 3-demethylubiquinone (MNXM1560895; rheaP:19654)
- NADPH (MNXM738702; chebi:57783), C21H26N7O17P3, charge -4, SMILES NC(=O)C1=CN([C@@H]2O[C@H](COP(=O)([O-])OP(=O)([O-])OC[C@H]3O[C@@H](N4C=NC5=C4N=CN=C5N)[C@H](OP(=O)([O-])[O-])[C@@H]3O)[C@@H](O)[C@H]2O)C=CC1

The same reaction in each source database:
- Rhea 83239: a 3-demethylubiquinone + NADPH + 2 H(+) = a 3-demethylubiquinol + NADP(+)
